Organism: Escherichia coli O8 (strain IAI1)

Sub-pathway: lipid IV(A) from (3R)-3-hydroxytetradecanoyl-[acyl-carrier-protein] and UDP-N-acetyl-alpha-D-glucosamine
Step 1 of 6: Acyl-[acyl-carrier-protein]--UDP-N-acetylglucosamine O-acyltransferase, gene lpxA (ECIAI1_0181), UniProt B7M1Y4, EC 2.3.1.129
  a (3R)-hydroxyacyl-[ACP] + UDP-N-acetyl-alpha-D-glucosamine = a UDP-3-O-[(3R)-3-hydroxyacyl]-N-acetyl-alpha-D-glucosamine + holo-[ACP] [RHEA:67812]
  Location: Cytoplasm
  Evidence for the pathway: by sequence model
Step 2 of 6: UDP-3-O-acyl-N-acetylglucosamine deacetylase, gene lpxC (ECIAI1_0096), UniProt B7M139, EC 3.5.1.108
  a UDP-3-O-[(3R)-3-hydroxyacyl]-N-acetyl-alpha-D-glucosamine + H2O = a UDP-3-O-[(3R)-3-hydroxyacyl]-alpha-D-glucosamine + acetate [RHEA:67816]
  Cofactors: Zn(2+)
  Evidence for the pathway: by sequence model
Step 4 of 6: UDP-2,3-diacylglucosamine hydrolase, gene lpxH (ECIAI1_0526), UniProt B7M4M7, EC 3.6.1.54
  UDP-2-N,3-O-bis[(3R)-3-hydroxytetradecanoyl]-alpha-D-glucosamine + H2O = 2-N,3-O-bis[(3R)-3-hydroxytetradecanoyl]-alpha-D-glucosaminyl 1-phosphate + UMP + 2 H(+) [RHEA:25213]
  Cofactors: Mn(2+)
  Location: Cell inner membrane; Peripheral membrane protein; Cytoplasmic side
  Function: Hydrolyzes the pyrophosphate bond of UDP-2,3-diacylglucosamine to yield 2,3-diacylglucosamine 1-phosphate (lipid X) and UMP by catalyzing the attack of water at the alpha-P atom. Involved in the biosynthesis of lipid A, a phosphorylated glycolipid that anchors the lipopolysaccharide to the outer membrane of the cell.
  Evidence for the pathway: by sequence model
Step 5 of 6: Lipid-A-disaccharide synthase, gene lpxB (ECIAI1_0182), UniProt B7M1Y5, EC 2.4.1.182
  2-N,3-O-bis[(3R)-3-hydroxytetradecanoyl]-alpha-D-glucosaminyl 1-phosphate + UDP-2-N,3-O-bis[(3R)-3-hydroxytetradecanoyl]-alpha-D-glucosamine = lipid A disaccharide (E. coli) + UDP + H(+) [RHEA:22668]
  a lipid X + a UDP-2-N,3-O-bis[(3R)-3-hydroxyacyl]-alpha-D-glucosamine = a lipid A disaccharide + UDP + H(+) [RHEA:67828]
  Evidence for the pathway: by sequence model
Step 6 of 6: Tetraacyldisaccharide 4'-kinase, gene lpxK (ECIAI1_0956), UniProt B7M844, EC 2.7.1.130
  a lipid A disaccharide + ATP = a lipid IVA + ADP + H(+) [RHEA:67840]
  Evidence for the pathway: by sequence model

Pathway: lipid IV(A) biosynthesis (glycolipid biosynthesis) in Escherichia coli O8 (strain IAI1).
